Organism: Mus musculus
Source: TRRUST v2
Content: regulatory links found by sentence-based text mining and checked by hand

Activated targets (1):
- Smurf1 (SMAD specific E3 ubiquitin protein ligase 1): PMID 25873397

Targets, direction not stated (1):
- Hamp (hepcidin antimicrobial peptide): PMID 24361124

Transcription factor: Creb3l3 (cAMP responsive element binding protein 3-like 3)
